Pathway figure: JH III biosynthesis in insects
Paper: Biosynthetic Pathway of Insect Juvenile Hormone III in Cell Suspension Cultures of the Sedge Cyperus iria. Jacqueline C. Bede, et al. Plant Physiol. 2001 Oct;127(2):584-593. PMC125093, F2

Caption: JH III biosynthesis in insects. This schematic illustrates the putative biosynthetic pathway for JH III in insects. After farnesoic acid (FA), biosynthesis can proceed via an epoxidation at the C10, C11 followed by a methylation of the JH acid (Lepidopteran) or, alternatively, by methylation then the epoxidation (other insect orders).
